Text mining of the figure suggests these Homo sapiens genes: CTNNB1, CDH1, LRP5, DKK1, LRP6, FZD7, SFRP1, DKK4, FZD6, RSPO2, LGR6, RSPO4, LGR5, SFRP2, WIF1, SFRP5, DKK3

Caption: Molecular alterations in Wnt pathway components. Unlike colorectal cancer, direct alterations in β-catenin or β-catenin regulating proteins are virtually inexistent in TNBC. Notwithstanding, a significant proportion of TNBC patients display aberrant levels of β-catenin expression. While there is no clear answer to why, several possible mechanisms have been described to contribute to aberrant β-catenin levels in TNBC. These include the release of β-catenin from plasma membrane pools due to loss of CDH1, mutations or copy number aberrations (illustrative representation–REF: reference, CNV1: duplication of gene B, CNV2: deletion of gene D) in receptors and secreted Wnt agonists and antagonists, hypermethylation of promoters of genes encoding antagonists, expression of truncated antagonist receptors, etc.
Paper: Wnt Signaling in the Breast: From Development to Disease. Willy Antoni Abreu de Oliveira, et al. Front Cell Dev Biol. 2022;10:884467. PMC9157790, F4
Pathway figure: Wnt Signaling in the Breast: From Development to Disease
